Relations of Homo sapiens RHOU in PhosphoSitePlus, through Pathway Commons

RHOU has its phosphorylation controlled by SRC [PMID 18086875, 20547754].